linoleyl-AMP (cpd31699) in ModelSEED biochemistry

formula C28H43N5O8P, charge -1, mass 608.65; SMILES CCCCC/C=C\C/C=C\CCCCCCCC(=O)OP(=O)([O-])OC[C@H]1O[C@@H](n2cnc3c(N)ncnc32)[C@H](O)[C@@H]1O; InChIKey QVDHMNHQFWWZID-XXLPZNOGSA-M

MetaCyc CPD-17731

Consumed in:
- PPi + linoleyl-AMP => ATP + H+ + Linoleate (rxn43805, EC 6.1.-.-)
- ACP + linoleyl-AMP <=> AMP + H+ + CPD-17732 (rxn45619)